Relations of Homo sapiens IDH3B in HumanCyc, through Pathway Commons
These relations were computed from reaction records, so a cited paper may support only one of the underlying steps.

IDH3B catalyses a step that precedes the step catalysed by GLUD1 [PMID 429360, 753382, 4336621, 10601238, 11903050, 12054821 and 6 more]; GLUD2 [PMID 429360, 3368458, 4336621, 8207021, 10601238, 11903050 and 8 more]; GOT2 [PMID 754189, 1973834, 3346220, 4336621, 6930651, 7460273 and 12 more].